Dimethylallyl diphosphate biosynthesis in Candida albicans (strain SC5314 / ATCC MYA-2876) (Yeast)

Class: Isoprenoid biosynthesis

Sub-pathway: dimethylallyl diphosphate from isopentenyl diphosphate
Step 1 of 1: Isopentenyl-diphosphate delta-isomerase, gene IDI1 (CAALFM_C402280WA), UniProt A0A1D8PLI2, EC 5.3.3.2
  isopentenyl diphosphate => dimethylallyl diphosphate [RHEA:23284]
  Cofactors: Mg(2+)
  Location: Cytoplasm
  Function: Isopentenyl-diphosphate delta-isomerase; part of the second module of ergosterol biosynthesis pathway that includes the middle steps of the pathway (By similarity). IDI1 catalyzes the 1,3-allylic rearrangement of isopentenyl (IPP) to its highly electrophilic allylic isomer, dimethylallyl diphosphate (DMAPP) (By similarity). The second module is carried out in the vacuole and involves the formation of farnesyl diphosphate, which is also an important intermediate in the biosynthesis of ubiquinone, dolichol, heme and prenylated proteins. Activity by the mevalonate kinase ERG12 first converts mevalonate into 5-phosphomevalonate. 5-phosphomevalonate is then further converted to 5-diphosphomevalonate by the phosphomevalonate kinase ERG8. The diphosphomevalonate decarboxylase MVD then produces isopentenyl diphosphate. The isopentenyl-diphosphate delta-isomerase IDI1 then catalyzes the 1,3-allylic rearrangement of the homoallylic substrate isopentenyl (IPP) to its highly electrophilic allylic isomer, dimethylallyl diphosphate (DMAPP). Finally the farnesyl diphosphate synthase ERG20 catalyzes the sequential condensation of isopentenyl pyrophosphate with dimethylallyl pyrophosphate, and then with the resultant geranylpyrophosphate to the ultimate product farnesyl pyrophosphate (Probable).
  Evidence for the pathway: curator inference (PMID:14653518)
